Type: protein
Organism: Homo sapiens

Curated causal relations that act on it:
E2F1 (Transcription factor E2F1) increases the expression of [this protein] by transcriptional regulation (indirect).
  Evidence (PMID 18396012; Homo sapiens): We demonstrate that E2F1 induces ERK activation via a transcriptional mechanism and upregulates the expression of two guanine nucleotide exchange factors, [this protein] and RASGEF1B, which promote Ras activation.

Regulated entity: RASGRP1
Identifier: O95267
Protein name: RAS guanyl-releasing protein 1